Curated chemical-gene interactions, Comparative Toxicogenomics Database
Organism: Rattus norvegicus

Interactions in context:
- the compound inhibits the reaction [Lipopolysaccharides results in increased expression of BLK mRNA] (PMID 36996615)
- the compound inhibits the reaction [Lipopolysaccharides results in increased expression of BLNK protein] (PMID 36996615)
- the compound results in increased cleavage of and results in increased activity of CASP3 protein (PMID 25447644)
- the compound inhibits the reaction [Lipopolysaccharides results in increased expression of CD19 protein] (PMID 36996615)
- the compound inhibits the reaction [Lipopolysaccharides results in increased expression of CD22 mRNA] (PMID 36996615)
- the compound inhibits the reaction [Lipopolysaccharides results in increased expression of FCGR2B mRNA] (PMID 36996615)
- the compound inhibits the reaction [Lipopolysaccharides results in increased expression of FCRLA mRNA] (PMID 36996615)
- the compound inhibits the reaction [Lipopolysaccharides results in decreased expression of IL10 protein] (PMID 36996615)
- the compound inhibits the reaction [Lipopolysaccharides results in increased expression of IL6 protein] (PMID 36996615)
- the compound inhibits the reaction [Lipopolysaccharides results in increased expression of MS4A1 protein] (PMID 36996615)
- the compound inhibits the reaction [Lipopolysaccharides results in increased expression of POU2AF1 mRNA] (PMID 36996615)
- the compound results in increased cleavage of and results in increased activity of and affects the localization of SERPINB1A protein modified form (PMID 25447644)
- the compound inhibits the reaction [Lipopolysaccharides results in increased expression of TNF protein] (PMID 36996615)

Effects on cell and tissue processes:
- the compound inhibits the reaction [Lipopolysaccharides results in increased apoptotic chromosome condensation], in Lung, Alveolar Epithelial Cells (PMID 36996615)
- the compound inhibits the reaction [Lipopolysaccharides results in increased cytolysis], in Lung, Alveolar Epithelial Cells (PMID 36996615)
- the compound inhibits the reaction [Lipopolysaccharides results in increased necrotic cell death], in Lung, Alveolar Epithelial Cells (PMID 36996615)
- the compound results in increased positive regulation of cell death, in Retina (PMID 25447644)

Compound: dexamethasone 21-phosphate (MeSH C004180)
